# Synaptosome
Organism: Homo sapiens
Source: UniProt location, location

Members (60):
1. ADGRL1, ARF1, ARPC2, BAALC, CACNG2, CDK16, CLN3, CYFIP1, CYFIP2, DNM2, DOC2A, EPS8, FARP1, FLRT2, FMR1, HTR2B, ITSN1, KCNA2, KCNAB2, KCNB1, KCNC2, LGI3, LYPD6, MAGI2, MPDZ, MPST, NDFIP1, NSMF, PACSIN1, PDLIM4, PI4K2A, PICK1, PPP1R9A, PRKCG, PRR12, PTPRS, RASGRP2, RGS17, RPS6KB1, SAMD4A, SH3KBP1, SIPA1L1, SLC17A6, SLC17A7, SLC17A8, SLC1A1, SLC30A3, SLC6A2, SNAP23, SNAP25
2. SNPH, SORCS2, STON2, STX1A, SYNPR, SYP, UNC5C, VAMP1, VAMP3, VAMP7